Transport systems of one family in the Transporter Classification Database (β-Barrel Porins).

Putative porin
Example: Porin of Melloribacter roseus [Ignavibacteria]
Substrates: molecule
Protein: I7A7M8 - Uncharacterized protein - Melioribacter roseus (strain P3M) - 1 TMS

Putative outer membrane channel superfamily member
Example: Putative porin of Rhodanobacter sp. [Proteobacteria]
Substrates: molecule
Protein: M4NGF8 - Uncharacterized protein - Rhodanobacter sp. 2APBS1 - 1 TMS

Putative porin
Example: Putative porin of Thermodesulfobacterium geofontis [Thermodesulfobacteria]
Substrates: molecule
Protein: F8C421 - Uncharacterized protein - Thermodesulfobacterium sp. (strain OPB45) - 1 TMS

Putative porin
Example: Putative porin of Melioribacter roseus [Proteobacteria]
Substrates: molecule
Protein: I6YUR6 - Uncharacterized protein - Melioribacter roseus (strain P3M) - 1 TMS

Putative porin
Example: Putative porin of Ignavibacterium album [Ignavibacteriae]
Substrates: molecule
Protein: I0ANG2 - Uncharacterized protein - Ignavibacterium album (strain DSM 19864 / JCM 16511 / NBRC 101810 / Mat9-16) - 1 TMS

Putative porin
Example: Putative porin of Anaeromyxobacter dehalogans [Proteobacteria]
Substrates: molecule
Protein: Q2IGR0 - Putative uncharacterized protein - Anaeromyxobacter dehalogenans (strain 2CP-C) - 1 TMS

Putative holin
Example: Putative porin of Sulfurihydrogenibium azorense [Aquificae]
Substrates: molecule
Protein: C1DVX4 - Putative uncharacterized protein - Sulfurihydrogenibium azorense (strain Az-Fu1 / DSM 15241 / OCM 825) - 1 TMS

Protein: WP_068403457.1

Together, these records describe The Putative Beta Barrel Porin-4 (BBP4) Family (TC 1.B.67).